RHEA:28066: lipid IVA 3-deoxy-D-manno-octulosonic acid transferase

Enzyme classification: EC 2.4.99.12, lipid IVA 3-deoxy-D-manno-octulosonic acid transferase
Equation: lipid IVA (E. coli) + CMP-3-deoxy-beta-D-manno-octulosonate = alpha-Kdo-(2->6)-lipid IVA (E. coli) + CMP + H(+)
Left side:
- lipid IVA (E. coli) [lipid IVA(4−)]: CHEBI:58603; formula C68H126N2O23P2, charge -4; SMILES CCCCCCCCCCC[C@@H](O)CC(=O)N[C@H]1[C@H](OC[C@H]2O[C@H](OP(=O)([O-])[O-])[C@H](NC(=O)C[C@H](O)CCCCCCCCCCC)[C@@H](OC(=O)C[C@H](O)CCCCCCCCCCC)[C@@H]2O)O[C@H](CO)[C@@H](OP(=O)([O-])[O-])[C@@H]1OC(=O)C[C@H](O)CCCCCCCCCCC
- CMP-3-deoxy-beta-D-manno-octulosonate [CMP-3-deoxy-β-D-manno-octulosonate(2−)]: CHEBI:85987; formula C17H24N3O15P, charge -2; SMILES Nc1ccn([C@@H]2O[C@H](COP(=O)([O-])O[C@@]3(C(=O)[O-])C[C@@H](O)[C@@H](O)[C@@H]([C@H](O)CO)O3)[C@@H](O)[C@H]2O)c(=O)n1
Right side:
- alpha-Kdo-(2->6)-lipid IVA (E. coli) [(KDO)-lipid IVA(5−)]: CHEBI:60364; formula C76H137N2O30P2, charge -5; SMILES CCCCCCCCCCC[C@@H](O)CC(=O)N[C@H]1[C@H](OC[C@H]2O[C@H](OP(=O)([O-])[O-])[C@H](NC(=O)C[C@H](O)CCCCCCCCCCC)[C@@H](OC(=O)C[C@H](O)CCCCCCCCCCC)[C@@H]2O)O[C@H](CO[C@]2(C(=O)[O-])C[C@@H](O)[C@@H](O)[C@@H]([C@H](O)CO)O2)[C@@H](OP(=O)([O-])[O-])[C@@H]1OC(=O)C[C@H](O)CCCCCCCCCCC
- CMP [cytidine 5'-monophosphate(2−)]: CHEBI:60377; formula C9H12N3O8P, charge -2; SMILES Nc1ccn([C@@H]2O[C@H](COP(=O)([O-])[O-])[C@@H](O)[C@H]2O)c(=O)n1
- H(+) [hydron]: CHEBI:15378; formula H, charge 1; SMILES [H+]
Reaction SMILES (left to right): CCCCCCCCCCC[C@@H](O)CC(=O)N[C@H]1[C@H](OC[C@H]2O[C@H](OP(=O)([O-])[O-])[C@H](NC(=O)C[C@H](O)CCCCCCCCCCC)[C@@H](OC(=O)C[C@H](O)CCCCCCCCCCC)[C@@H]2O)O[C@H](CO)[C@@H](OP(=O)([O-])[O-])[C@@H]1OC(=O)C[C@H](O)CCCCCCCCCCC.[H][C@]1([C@H](O)CO)O[C@](OP(=O)([O-])OC[C@H]2O[C@@H](N3C=CC(N)=NC3=O)[C@H](O)[C@@H]2O)(C(=O)[O-])C[C@@H](O)[C@H]1O>>CCCCCCCCCCC[C@@H](O)CC(=O)N[C@H]1[C@H](OC[C@H]2O[C@H](OP(=O)([O-])[O-])[C@H](NC(=O)C[C@H](O)CCCCCCCCCCC)[C@@H](OC(=O)C[C@H](O)CCCCCCCCCCC)[C@@H]2O)O[C@H](CO[C@]2(C(=O)[O-])C[C@@H](O)[C@@H](O)[C@@H]([C@H](O)CO)O2)[C@@H](OP(=O)([O-])[O-])[C@@H]1OC(=O)C[C@H](O)CCCCCCCCCCC.NC1=NC(=O)N([C@@H]2O[C@H](COP(=O)([O-])[O-])[C@@H](O)[C@H]2O)C=C1.[H+]
Status: approved, chemically balanced.
Cross-references: EcoCyc KDOTRANS-RXN; MetaCyc KDOTRANS-RXN; KEGG R04658
Specific form of: a lipid IVA + CMP-3-deoxy-beta-D-manno-octulosonate = an alpha-Kdo-(2->6)-lipid IVA + CMP + H(+) (RHEA:67844)

Enzymes curated in Swiss-Prot (18 proteins, 18 organisms):
- Aquifex aeolicus (strain VF5): kdtA, 3-deoxy-D-manno-octulosonic acid transferase (O66663; experimental; PMID:19546212, PMID:22474366)
- Bordetella pertussis: waaA, 3-deoxy-D-manno-octulosonic acid transferase (Q45374; experimental; PMID:10198035)
- Chlamydia pneumoniae (Chlamydophila pneumoniae): waaA, 3-deoxy-D-manno-octulosonic acid transferase (Q46222; experimental; PMID:10951204, PMID:8748024)
- Chlamydia trachomatis serovar L2 (strain ATCC VR-902B / DSM 19102 / 434/Bu): waaA, 3-deoxy-D-manno-octulosonic acid transferase (B0B9V8; experimental; PMID:10951204, PMID:1382060)
- Chlamydophila psittaci (strain ATCC VR-125 / 6BC) (Chlamydia psittaci): waaA, 3-deoxy-D-manno-octulosonic acid transferase (F0T4D1; experimental; PMID:10951204, PMID:7744029)
- Escherichia coli (strain K12): waaA, 3-deoxy-D-manno-octulosonic acid transferase (P0AC75; experimental; PMID:10951204, PMID:1577828)
- Haemophilus influenzae (strain ATCC 51907 / DSM 11121 / KW20 / Rd): waaA, 3-deoxy-D-manno-octulosonic acid transferase (P44806; experimental; PMID:10952982, PMID:9195966)
- Arabidopsis thaliana (Mouse-ear cress): KDTA, Probable 3-deoxy-D-manno-octulosonic acid transferase, mitochondrial (Q8VZA5)
- Chlamydia muridarum (strain MoPn / Nigg): waaA, 3-deoxy-D-manno-octulosonic acid transferase (Q9PKI5)
- Chlamydia trachomatis serovar A (strain ATCC VR-571B / DSM 19440 / HAR-13): waaA, 3-deoxy-D-manno-octulosonic acid transferase (Q3KMF4)
- Chlamydia trachomatis serovar D (strain ATCC VR-885 / DSM 19411 / UW-3/Cx): waaA, 3-deoxy-D-manno-octulosonic acid transferase (P0CE14)
- Escherichia coli O157:H7: waaA, 3-deoxy-D-manno-octulosonic acid transferase (P0AC77)
- Escherichia coli O6:H1 (strain CFT073 / ATCC 700928 / UPEC): waaA, 3-deoxy-D-manno-octulosonic acid transferase (P0AC76)
- Rickettsia bellii (strain RML369-C): waaA, 3-deoxy-D-manno-octulosonic acid transferase (Q1RGU8)
- Rickettsia conorii (strain ATCC VR-613 / Malish 7): waaA, 3-deoxy-D-manno-octulosonic acid transferase (Q92JE9)
- Rickettsia felis (strain ATCC VR-1525 / URRWXCal2) (Rickettsia azadi): waaA, 3-deoxy-D-manno-octulosonic acid transferase (Q4UND5)
- Rickettsia prowazekii (strain Madrid E): waaA, 3-deoxy-D-manno-octulosonic acid transferase (Q9ZE58)
- Rickettsia typhi (strain ATCC VR-144 / Wilmington): waaA, 3-deoxy-D-manno-octulosonic acid transferase (Q68XV7)

Literature: PMID:7744029, PMID:8748024, PMID:10952982, PMID:19546212, PMID:1577828, PMID:9195966, PMID:10951204, PMID:1382060, PMID:10198035, PMID:22474366
